Protoheme biosynthesis in Haemophilus influenzae (strain 86-028NP)

Class: Porphyrin-containing compound metabolism

Sub-pathway: protoheme from protoporphyrin-IX
Step 1 of 1: Ferrochelatase, gene hemH (NTHI1329), UniProt Q4QLD6, EC 4.98.1.1
  heme b + 2 H(+) = protoporphyrin IX + Fe(2+) [RHEA:22584]
  Location: Cytoplasm
  Evidence for the pathway: by sequence model
